A biochemical reaction

[Equation]
Succinyl-CoA + 3-Oxo acid <=> Succinate + 3-Oxoacyl-CoA

[Compounds]
- Succinate (C00042, C4H6O4)
- Succinyl-CoA (C00091, C25H40N7O19P3S)
- 3-Oxoacyl-CoA (C00264, C24H37N7O18P3SR)
- 3-Oxo acid (C01656, C3H3O3R)

[Substrate-product pairs]
- Succinate / Succinyl-CoA (RC00014)
- 3-Oxoacyl-CoA / 3-Oxo acid (RC00014)

This reaction is succinyl-CoA:3-oxo-acid CoA-transferase.
KEGG reaction R01780

[Enzymes]
- 3-oxoacid CoA-transferase (EC 2.8.3.5)

[Cross-references]
- RHEA: 24567
